NCOR2 (nuclear receptor corepressor 2)
Homo sapiens, CollecTRI

Content: signed transcription factor to target gene interactions collected from curated and text-mined resources

Activated targets (2):
- AR (androgen receptor): ExTRI, TRRUST; PMID 16373395, 19223455, 21720703, 22508987
- ABCA1 (ATP binding cassette subfamily A member 1): GEREDB; PMID 12897148

Repressed targets (10):
- HMGCS2 (3-hydroxy-3-methylglutaryl-CoA synthase 2): GOA; PMID 19955185
- PPARG (peroxisome proliferator activated receptor gamma): ExTRI, NTNU curated, SIGNOR; PMID 21846906, 22395773
- CYP3A4 (cytochrome P450 family 3 subfamily A member 4): ExTRI, NTNU curated; PMID 12072427, 19934400
- PPARD (peroxisome proliferator activated receptor delta): ExTRI, NTNU curated; PMID 15001550
- JARID2 (jumonji and AT-rich interaction domain containing 2): GEREDB; PMID 17928865
- MMP1 (matrix metallopeptidase 1): ExTRI, GEREDB; PMID 9266828
- GSTA2 (glutathione S-transferase alpha 2): GEREDB; PMID 15870285
- LPL (lipoprotein lipase): GEREDB; PMID 10098492
- FOLR1 (folate receptor alpha): GEREDB; PMID 17599049
- NR2F1 (nuclear receptor subfamily 2 group F member 1): GEREDB; PMID 9851803, 9888593

Targets with no sign in the literature, counted as activated by default (57):
- NR0B1 (nuclear receptor subfamily 0 group B member 1): ExTRI; PMID 12771131
- DIO1 (iodothyronine deiodinase 1): ExTRI; PMID 15601853
- CCR4 (C-C motif chemokine receptor 4): ExTRI; PMID 16712523
- TRH (thyrotropin releasing hormone): ExTRI; PMID 11713232, 9827656
- CCND1 (cyclin D1): ExTRI; PMID 18632669
- SPEN (spen family transcriptional repressor): ExTRI; PMID 11867749
- NRIP1 (nuclear receptor interacting protein 1): ExTRI; PMID 10612426, 9556573
- PROS1 (protein S): ExTRI; PMID 20200160
- RHBDF2 (rhomboid 5 homolog 2): ExTRI; PMID 15870285
- NCOR2 (nuclear receptor corepressor 2): ExTRI; PMID 14739255, 15870285
- PCK2 (phosphoenolpyruvate carboxykinase 2, mitochondrial): TRRUST; PMID 17456789
- CCNB1 (cyclin B1): ExTRI; PMID 22508987
- RARB (retinoic acid receptor beta): ExTRI; PMID 16613989
- TBL1X (transducin beta like 1 X-linked): ExTRI; PMID 15601853
- PCK1 (phosphoenolpyruvate carboxykinase 1): ExTRI; PMID 17456789, 20137375
- CRH (corticotropin releasing hormone): ExTRI; PMID 18006628
- CYP1A1 (cytochrome P450 family 1 subfamily A member 1): ExTRI; PMID 12139968
- SIN3A (SIN3 transcription regulator family member A): ExTRI; PMID 10961925
- TBL1XR1 (TBL1X/Y related 1): ExTRI; PMID 14980219, 15601853
- CYP24A1 (cytochrome P450 family 24 subfamily A member 1): ExTRI; PMID 18981260, 21917910
- TH (tyrosine hydroxylase): ExTRI; PMID 15849266
- RORC (RAR related orphan receptor C): ExTRI, NTNU curated; PMID 19737866
- RARA (retinoic acid receptor alpha): ExTRI; PMID 16613989
- BCOR (BCL6 corepressor): ExTRI; PMID 19491398
- CNOT2 (CCR4-NOT transcription complex subunit 2): ExTRI; PMID 16712523
- NPRL3 (NPR3 like, GATOR1 complex subunit): ExTRI; PMID 17383980
- MBD3 (methyl-CpG binding domain protein 3): ExTRI; PMID 23658227
- KLK3 (kallikrein related peptidase 3): ExTRI; PMID 20568894, 22695118
- IL1B (interleukin 1 beta): ExTRI; PMID 9266828
- NR2F2 (nuclear receptor subfamily 2 group F member 2): ExTRI; PMID 14739255
- CREBBP (CREB binding lysine acetyltransferase): ExTRI; PMID 10612426, 12589049
- EBP (EBP cholestenol delta-isomerase): ExTRI; PMID 15870285
- ESR1 (estrogen receptor 1): ExTRI; PMID 15802375, 17591692, 23015261
- PPM1D (protein phosphatase, Mg2+/Mn2+ dependent 1D): ExTRI; PMID 23690919
- NR1I2 (nuclear receptor subfamily 1 group I member 2): TRRUST; PMID 16219912
- ACHE (acetylcholinesterase (Yt blood group)): ExTRI; PMID 9564863
- ALG3 (ALG3 alpha-1,3- mannosyltransferase): ExTRI; PMID 16712523
- NFE2L2 (NFE2 like bZIP transcription factor 2): ExTRI; PMID 15870285
- APP (amyloid beta precursor protein): ExTRI; PMID 16219912
- IL12B (interleukin 12B): ExTRI; PMID 21310195
- VEGFA (vascular endothelial growth factor A): ExTRI; PMID 21343542
- CIC (capicua transcriptional repressor): ExTRI; PMID 23370576
- CHEK2 (checkpoint kinase 2): ExTRI; PMID 23690919
- POU2AF1 (POU class 2 homeobox associating factor 1): ExTRI; PMID 11134019
- AKT1 (AKT serine/threonine kinase 1): ExTRI; PMID 16613989
- MMP9 (matrix metallopeptidase 9): ExTRI, NTNU curated; PMID 22207709
- MYCN (MYCN proto-oncogene, bHLH transcription factor): TRRUST; PMID 21212796
- CDKN1A (cyclin dependent kinase inhibitor 1A): ExTRI; PMID 24821727, 24821728
- LEP (leptin): GEREDB; PMID 20371609
- TNF (tumor necrosis factor): ExTRI; PMID 17456789
- IGF1 (insulin like growth factor 1): TRRUST; PMID 18193094
- PPARGC1A (PPARG coactivator 1 alpha): ExTRI; PMID 20849372
- KDR (kinase insert domain receptor): ExTRI; PMID 18006642
- LITAF (lipopolysaccharide induced TNF factor): ExTRI; PMID 14739255
- RUNX1T1 (RUNX1 partner transcriptional co-repressor 1): ExTRI; PMID 10688654, 24130502
- UGT2B17 (UDP glucuronosyltransferase family 2 member B17): IntAct; PMID 26175416
- CDKN2B (cyclin dependent kinase inhibitor 2B): ExTRI; PMID 17316622
